MNXR195658: Arabinose reductase

Reaction: H(+) + aldehydo-L-arabinose + NADPH = NADP(+) + L-arabinitol
Mass and charge balanced.
Compounds:
- H(+) (MNXM1; mnx:PROTON), H, charge 1, SMILES [H+]
- aldehydo-L-arabinose (MNXM734859; chebi:6182), C5H10O5, charge 0, SMILES O=C[C@H](O)[C@@H](O)[C@@H](O)CO
- NADPH (MNXM738702; chebi:57783), C21H26N7O17P3, charge -4, SMILES NC(=O)C1=CN([C@@H]2O[C@H](COP(=O)([O-])OP(=O)([O-])OC[C@H]3O[C@@H](N4C=NC5=C4N=CN=C5N)[C@H](OP(=O)([O-])[O-])[C@@H]3O)[C@@H](O)[C@H]2O)C=CC1
- NADP(+) (MNXM5; chebi:58349), C21H25N7O17P3, charge -3, SMILES NC(=O)C1=CC=C[N+]([C@@H]2O[C@H](COP(=O)([O-])OP(=O)([O-])OC[C@H]3O[C@@H](N4C=NC5=C4N=CN=C5N)[C@H](OP(=O)([O-])[O-])[C@@H]3O)[C@@H](O)[C@H]2O)=C1
- L-arabinitol (MNXM740330; chebi:18403), C5H12O5, charge 0, SMILES OC[C@H](O)C(O)[C@@H](O)CO
EC numbers: 1.1.1; 1.1.1.2 (alcohol dehydrogenase (NADP(+))); 1.1.1.21 (aldose reductase)

The same reaction in each source database:
- BiGG ARABR (Arabinose reductase): Nicotinamide adenine dinucleotide phosphate + L Arabinitol C5H12O5 = L-Arabinose + H+ + Nicotinamide adenine dinucleotide phosphate - reduced
- MetaCyc RXN-8772: L-arabinitol + NADP+ <=> L-arabinose + NADPH + H+
- SABIO-RK 1858: NADP+ + L-Arabitol = H+ + NADPH + L-Arabinose
- ModelSEED rxn25135 (alditol:NADP oxidoreductase; ALR2; NADPH-aldopentose reductase; NADPH-aldose reductase; RXN-8772.c; aldehyde reductase; alditol:NAD(P)+ 1-oxidoreductase; alditol:NADP+ 1-oxidoreductase; aldose reductase; polyol dehydrogenase (NADP+)): NADP + L-Lyxitol = NADPH + H+ + L-ARABINOSE
- ModelSEED rxn37795 (RXN-8772.d; ALR2; NADPH-aldopentose reductase; NADPH-aldose reductase; aldehyde reductase; alditol:NAD(P)+ 1-oxidoreductase; alditol:NADP oxidoreductase; alditol:NADP+ 1-oxidoreductase; aldose reductase; polyol dehydrogenase (NADP+)): NADP + L-Lyxitol = NADPH + H+ + L-ARABINOSE
